Regulon: Lysine regulon
Organism: Vibrio vulnificus CMCP6
Source: RegPrecise 3
Regulator type: RNA regulatory element
Size: 2 genes in 2 operons
Method: comparative genomics reconstruction; positions are relative to the first gene's start codon
Biological process: Lysine biosynthesis
Effector: Lysine
Regulator family: RF00168
Regulog: Lysine - Vibrionales

Regulated operons:
Operon lysW
  Element: TTATCGACGTAGAGG... at -338 (score 129.9)
  lysW (VV1_2922): Predicted lysine transporter, NhaC family
Operon lysC
  Element: TTTTTGCAGAAGAGG... at -300 (score 80.4)
  lysC (VV1_1424): Aspartokinase (EC 2.7.2.4)
